Interferon alfacon-1 (USAN/INN)
KEGG drug D02744
Also called: Interferon alfacon-1 (genetical recombination) (JAN); Advaferon (TN); Infergen (TN)

## Properties
- Formula: C870H1366N236O259S9
- Exact mass: 19551.8460
- Mol weight: 19564.19

## Efficacy
- Antiviral, Biological response modifier

## Targets
- IFNAR1
- IFNAR2

## Pathways of the targets
- Cytokine-cytokine receptor interaction (hsa04060)
- Toll-like receptor signaling pathway (hsa04620)
- JAK-STAT signaling pathway (hsa04630)
- Natural killer cell mediated cytotoxicity (hsa04650)

## Class
- Immunological agent
- DG01752  Interferone

## Classification
- Anatomical Therapeutic Chemical (ATC) classification > L ANTINEOPLASTIC AND IMMUNOMODULATING AGENTS > L03 IMMUNOSTIMULANTS > L03A IMMUNOSTIMULANTS > L03AB Interferons > L03AB09 Interferon alfacon-1
- Anatomical Therapeutic Chemical (ATC) classification > S SENSORY ORGANS > S01 OPHTHALMOLOGICALS > S01A ANTIINFECTIVES > S01AD Antivirals > S01AD05 Interferon
- Drug groups > Immunological agent > DG01752  Interferone
- Target-based classification of drugs > Signaling molecules and receptors > Cytokine receptors > Interferon receptors > IFNAR1
- Target-based classification of drugs > Signaling molecules and receptors > Cytokine receptors > Interferon receptors > IFNAR2
- Antimicrobials > Antivirals > Entry, fusion or uncoating inhibitor > Interferon
- Antimicrobials abbreviations > Antivirals > Entry, fusion or uncoating inhibitor > Interferon
- New drug approvals in Japan [br08318.html] > Drugs with new active ingredients

## Comment
- ATC code: L03AB09 S01AD05

## Cross-references
- CAS: 118390-30-0
- PubChem: 47205817
